Antioxidants
Rattus norvegicus, Comparative Toxicogenomics Database, MeSH D000975

Interactions in context:
- Antioxidants inhibits the reaction [Manganese results in increased expression of AQP4 protein] (PMID 20648640)
- Antioxidants inhibits the reaction [Cisplatin results in decreased activity of CAT protein] (PMID 16158393)
- FNDC5 protein results in increased abundance of Antioxidants (PMID 32165127)
- NFE2L2 protein promotes the reaction [FNDC5 protein results in increased abundance of Antioxidants] (PMID 32165127)
- Antioxidants inhibits the reaction [Glucose results in increased expression of HMOX1] (PMID 16464909)
- Antioxidants inhibits the reaction [Hydrogen Peroxide results in increased expression of HMOX1] (PMID 16464909)
- Antioxidants inhibits the reaction [Dietary Fats results in decreased expression of SOD1 mRNA] (PMID 11934670)
- Antioxidants inhibits the reaction [Dietary Fats results in decreased expression of SOD2 mRNA] (PMID 11934670)

Effects on cell and tissue processes:
- Antioxidants inhibits the reaction [Morphine results in increased apoptotic process], in Kidney Glomerulus, Epithelial Cells, Cells, Cultured (PMID 12812915)
- Antioxidants inhibits the reaction [Methyl Methanesulfonate results in increased cell death], in Hepatocytes, Cells, Cultured (PMID 8250968)
- Antioxidants inhibits the reaction [Morphine results in increased cell population proliferation], in Kidney Glomerulus, Epithelial Cells, Cells, Cultured (PMID 12812915)
- 1-(1-acetyl-piperidine-4-yl)-3-adamantan-1-yl-urea inhibits the reaction [[Rotenone results in decreased cell redox homeostasis] which results in increased abundance of Antioxidants], in Dopaminergic Neurons, Cell Line (PMID 30472438)
- [1,2-Dimethylhydrazine results in decreased cell redox homeostasis] which results in decreased abundance of Antioxidants, in Colon, Intestinal Mucosa (PMID 35567572)
- [Arsenic Trioxide results in decreased cell redox homeostasis] which results in decreased abundance of Antioxidants, in Plasma (PMID 30368975)
- boric acid inhibits the reaction [[Arsenic Trioxide results in decreased cell redox homeostasis] which results in decreased abundance of Antioxidants], in Plasma (PMID 30368975)
- [cadmium acetate results in decreased cell redox homeostasis] which results in decreased abundance of Antioxidants, in Leg, Bone and Bones (PMID 34897960)
- [Cadmium Chloride affects cell redox homeostasis] which results in increased abundance of Antioxidants, in Aorta (PMID 32738273)
- [Cadmium Chloride affects cell redox homeostasis] which results in increased abundance of Antioxidants, in Mesenteric Arteries (PMID 32738273)
- [cobaltous chloride results in decreased cell redox homeostasis] which results in decreased abundance of Antioxidants, in Brain (PMID 30551423)
- [decamethrin results in decreased cell redox homeostasis] which results in decreased abundance of Antioxidants, in Brain (PMID 26013673)
- [[Dietary Fats co-treated with Cholesterol] results in decreased cell redox homeostasis] which results in decreased abundance of Antioxidants, in Serum (PMID 30695686)
- [Dietary Fats results in decreased cell redox homeostasis] which results in decreased abundance of Antioxidants, in Testis (PMID 32450208)
- [estradiol 3-benzoate results in decreased abundance of Antioxidants] which results in decreased cell redox homeostasis, in Testis (PMID 24316378)
- [Ethanol results in decreased cell redox homeostasis] which results in decreased abundance of Antioxidants, in Heart (PMID 30368987)
- Febuxostat inhibits the reaction [[Paraquat results in decreased cell redox homeostasis] which results in decreased abundance of Antioxidants], in Lung (PMID 30726711)
- Finasteride inhibits the reaction [[Testosterone results in decreased cell redox homeostasis] which results in decreased abundance of Antioxidants], in Prostate (PMID 27866977)
- [Fluorides results in decreased cell redox homeostasis] which results in decreased abundance of Antioxidants, in Kidney (PMID 24958380)
- [fullerene C60 results in increased abundance of Antioxidants] which results in increased cell redox homeostasis, in Hippocampus (PMID 29191454)
- geraniol inhibits the reaction [[Trinitrobenzenesulfonic Acid results in decreased cell redox homeostasis] which results in decreased abundance of Antioxidants], in Colon (PMID 26165751)
- hesperetin inhibits the reaction [[1,2-Dimethylhydrazine results in decreased cell redox homeostasis] which results in decreased abundance of Antioxidants], in Colon, Intestinal Mucosa (PMID 35567572)
- Hesperidin inhibits the reaction [[Ethanol results in decreased cell redox homeostasis] which results in decreased abundance of Antioxidants], in Heart (PMID 30368987)
- [Isoproterenol results in decreased cell redox homeostasis] which results in decreased abundance of Antioxidants, in Myocardium (PMID 32007421)
- lead acetate promotes the reaction [[Zinc Oxide results in decreased cell redox homeostasis] which results in decreased abundance of Antioxidants], in Thyroid Gland (PMID 34553816)
- [lead acetate results in decreased cell redox homeostasis] which results in decreased abundance of Antioxidants, in Thyroid Gland (PMID 34553816)
- [lipopolysaccharide, Escherichia coli O111 B4 results in decreased cell redox homeostasis] which results in decreased abundance of Antioxidants (PMID 29731490)
- Melatonin inhibits the reaction [[Aluminum Chloride results in decreased cell redox homeostasis] which results in decreased abundance of Antioxidants], in Liver (PMID 35526705)
- Melatonin inhibits the reaction [[Aluminum Chloride results in decreased cell redox homeostasis] which results in decreased abundance of Antioxidants], in Kidney (PMID 35526705)
- Melatonin inhibits the reaction [[Aluminum Chloride results in decreased cell redox homeostasis] which results in decreased abundance of Antioxidants], in Brain (PMID 35526705)
- Melatonin promotes the reaction [Zinc Sulfate inhibits the reaction [[Aluminum Chloride results in decreased cell redox homeostasis] which results in decreased abundance of Antioxidants]], in Liver (PMID 35526705)
- Melatonin promotes the reaction [Zinc Sulfate inhibits the reaction [[Aluminum Chloride results in decreased cell redox homeostasis] which results in decreased abundance of Antioxidants]], in Kidney (PMID 35526705)
- Melatonin promotes the reaction [Zinc Sulfate inhibits the reaction [[Aluminum Chloride results in decreased cell redox homeostasis] which results in decreased abundance of Antioxidants]], in Brain (PMID 35526705)
- montelukast inhibits the reaction [[Prednisolone results in decreased cell redox homeostasis] which results in decreased abundance of Antioxidants], in Liver (PMID 30276927)
- N-(oxo-5,6-dihydrophenanthridin-2-yl)-N,N-dimethylacetamide hydrochloride inhibits the reaction [[Oxygen deficiency results in decreased cell redox homeostasis] which results in decreased abundance of Antioxidants], in Myoblasts, Cardiac, Cell Line (PMID 17131054)
- [oleuropein results in increased cell redox homeostasis] which results in increased abundance of Antioxidants, in Paraventricular Hypothalamic Nucleus (PMID 27847271)
- Orlistat inhibits the reaction [[Dietary Fats results in decreased cell redox homeostasis] which results in decreased abundance of Antioxidants], in Testis (PMID 32450208)
- [Oxygen deficiency results in decreased cell redox homeostasis] which results in decreased abundance of Antioxidants, in Myoblasts, Cardiac, Cell Line (PMID 17131054)
- [Paraquat results in decreased cell redox homeostasis] which results in decreased abundance of Antioxidants, in Lung (PMID 30726711)
- Plant Extracts inhibits the reaction [[cobaltous chloride results in decreased cell redox homeostasis] which results in decreased abundance of Antioxidants], in Brain (PMID 30551423)
- Plant Extracts inhibits the reaction [[sodium arsenite results in decreased cell redox homeostasis] which results in decreased abundance of Antioxidants], in Liver (PMID 26085057)
- [Prednisolone results in decreased cell redox homeostasis] which results in decreased abundance of Antioxidants, in Liver (PMID 30276927)
- puerarin inhibits the reaction [[cadmium acetate results in decreased cell redox homeostasis] which results in decreased abundance of Antioxidants], in Leg, Bone and Bones (PMID 34897960)
- [Pyrazinamide results in decreased cell redox homeostasis] which results in decreased abundance of Antioxidants, in Liver (PMID 22431067)
- Qing Ye Dan inhibits the reaction [[Testosterone results in decreased cell redox homeostasis] which results in decreased abundance of Antioxidants], in Prostate (PMID 27866977)
- Quercetin inhibits the reaction [[estradiol 3-benzoate results in decreased abundance of Antioxidants] which results in decreased cell redox homeostasis], in Testis (PMID 24316378)
- Rosuvastatin Calcium inhibits the reaction [[Isoproterenol results in decreased cell redox homeostasis] which results in decreased abundance of Antioxidants], in Myocardium (PMID 32007421)
- [Rotenone results in decreased cell redox homeostasis] which results in increased abundance of Antioxidants, in Dopaminergic Neurons, Cell Line (PMID 30472438)
- [Selenium affects cell redox homeostasis] which results in increased abundance of Antioxidants, in Serum (PMID 30695686)
- Selenium inhibits the reaction [[[Dietary Fats co-treated with Cholesterol] results in decreased cell redox homeostasis] which results in decreased abundance of Antioxidants], in Serum (PMID 30695686)
- [sodium arsenite results in decreased cell redox homeostasis] which results in decreased abundance of Antioxidants, in Liver (PMID 26085057)
- [sodium arsenite results in decreased cell redox homeostasis] which results in decreased abundance of Antioxidants, in Kidney (PMID 28366046)
- [Sodium Selenite co-treated with Plant Extracts] inhibits the reaction [[sodium arsenite results in decreased cell redox homeostasis] which results in decreased abundance of Antioxidants], in Liver (PMID 26085057)
- Sodium Selenite inhibits the reaction [[sodium arsenite results in decreased cell redox homeostasis] which results in decreased abundance of Antioxidants], in Liver (PMID 26085057)
- Sulfasalazine inhibits the reaction [[lipopolysaccharide, Escherichia coli O111 B4 results in decreased cell redox homeostasis] which results in decreased abundance of Antioxidants] (PMID 29731490)
- Sulfasalazine inhibits the reaction [[Trinitrobenzenesulfonic Acid results in decreased cell redox homeostasis] which results in decreased abundance of Antioxidants], in Colon (PMID 26165751)
- Tea inhibits the reaction [[decamethrin results in decreased cell redox homeostasis] which results in decreased abundance of Antioxidants], in Brain (PMID 26013673)
- [Testosterone results in decreased cell redox homeostasis] which results in decreased abundance of Antioxidants, in Prostate (PMID 27866977)
- Tretinoin inhibits the reaction [[Isoproterenol results in decreased cell redox homeostasis] which results in decreased abundance of Antioxidants], in Myocardium (PMID 32007421)
- [Tretinoin results in decreased cell redox homeostasis] which results in decreased abundance of Antioxidants, in Serum (PMID 30267739)
- [Tretinoin results in decreased cell redox homeostasis] which results in decreased abundance of Antioxidants, in Fetus, Spinal Cord (PMID 30267739)
- [Trinitrobenzenesulfonic Acid results in decreased cell redox homeostasis] which results in decreased abundance of Antioxidants, in Colon (PMID 26165751)
- Zinc Oxide promotes the reaction [[lead acetate results in decreased cell redox homeostasis] which results in decreased abundance of Antioxidants], in Thyroid Gland (PMID 34553816)
- [Zinc Oxide results in decreased cell redox homeostasis] which results in decreased abundance of Antioxidants, in Thyroid Gland (PMID 34553816)
- Zinc Sulfate promotes the reaction [Melatonin inhibits the reaction [[Aluminum Chloride results in decreased cell redox homeostasis] which results in decreased abundance of Antioxidants]], in Liver (PMID 35526705)
- Zinc Sulfate promotes the reaction [Melatonin inhibits the reaction [[Aluminum Chloride results in decreased cell redox homeostasis] which results in decreased abundance of Antioxidants]], in Kidney (PMID 35526705)
- Zinc Sulfate promotes the reaction [Melatonin inhibits the reaction [[Aluminum Chloride results in decreased cell redox homeostasis] which results in decreased abundance of Antioxidants]], in Brain (PMID 35526705)
- [Gallic Acid results in increased positive regulation of response to oxidative stress] which results in increased abundance of Antioxidants, in Testis (PMID 26268881)
- Antioxidants inhibits the reaction [sodium arsenite affects response to oxidative stress], in Mesencephalon, Cell Line (PMID 15849723)
